POU domain class 2-associating factor 2/3
KEGG ortholog K27806
Symbol: POU2AF2_3

Genes in model organisms
  Homo sapiens (human): POU2AF3, POU2AF2
